NUB1 (negative regulator of ubiquitin-like proteins 1)
Signalling relations curated in SPIKE. Organism: Homo sapiens.

- Interacts with: NEDD8 (Y2H) [PMID 12816948]